X-Inactive-Specific Transcript: Review of Its Functions in the Carcinogenesis
X-Inactive-Specific Transcript: Review of Its Functions in the Carcinogenesis. Soudeh Ghafouri-Fard, et al. Front Cell Dev Biol. 2021;9:690522. PMC8226258, F5

The interactions between XIST and miRNAs in bladder cancercells (, ; ; ; ). XIST influences progression of bladder cancer through suppressing p53 via binding to TET1 (). Another route of participation of XIST in tumor growth and metastasis is exerted through regulation of miR-139-5p and Wnt/ β-catenin pathway ().

Possible Homo sapiens genes, matched automatically to the figure's text: CD44, KLF4, ABCG2, CDH1, ZEB2, WNT1, CTNNB1, XIST, AN, TET1, MMP13, MMP9
